Receptor: CNTN2+CNTNAP2
Organism: Homo sapiens

Ligands in cell-cell communication lists:
CNTN2 (Contactin-2): listed by CellChatDB (via LIANA), CellChatDB v2, Cellinker (via LIANA), OmniPath ligrecextra; CNTN signalling; cell-cell contact; KEGG: hsa04514; PMID 12975355